A biochemical reaction

[Equation]
2,3-Bis-(O-phytanyl)-sn-glycero-phospholipid + 2 S-Adenosyl-L-methionine + Reduced acceptor <=> Macrocyclic archaeol phospholipid + 2 L-Methionine + 2 5'-Deoxyadenosine + Acceptor

[Compounds]
* S-Adenosyl-L-methionine (C00019, C15H22N6O5S)
* Acceptor (C00028)
* Reduced acceptor (C00030)
* L-Methionine (C00073, C5H11NO2S)
* 5'-Deoxyadenosine (C05198, C10H13N5O3)
* 2,3-Bis-(O-phytanyl)-sn-glycero-phospholipid (C22634)
* Macrocyclic archaeol phospholipid (C22639, C43H86O6PR)

This reaction is a 2,3-bis-O-phytanyl-sn-glycero-phospholipid:S-adenosyl-L-methionine,acceptor oxidoreductase (cyclyzing).
KEGG reaction R13131

[Enzymes]
* tetraether lipid synthase (EC 1.21.98.5)

[Cross-references]
* RHEA: 74534
